Organism: Homo sapiens
Source: DisGeNet, disease

Members (17):
- AFG3L2, ATN1, CERS1, CHD2, CLN6, EPM2A, GOSR2, KCNC1, LMNB2, NEU1, NHLRC1, PRDM8, PRNP, SACS, SERPINI1, TBC1D24, TSC1

Category: Dentatorubral-Pallidoluysian Atrophy